# biotin-[acetyl-CoA carboxylase] synthetase (Bifunctional ligase/repressor BirA, birA, UniProt A6UZH1)

Organism: not recorded
EC: 6.3.4.15

## Function
Acts both as a biotin--[acetyl-CoA-carboxylase] ligase and a biotin-operon repressor. In the presence of ATP, BirA activates biotin to form the BirA-biotinyl-5'-adenylate (BirA-bio-5'-AMP or holoBirA) complex. HoloBirA can either transfer the biotinyl moiety to the biotin carboxyl carrier protein (BCCP) subunit of acetyl-CoA carboxylase, or bind to the biotin operator site and inhibit transcription of the operon.

## Reactions catalysed
Biotin + Adenosine triphosphate => diphosphate + Biotinyl-5'-AMP
Biotinyl-5'-AMP + apo-[carboxylase] => Adenosine monophosphate + Biotin-Carboxyl Carrying Protein
Adenosine triphosphate + Biotin + Biotin-Carboxyl Carrying Protein => Hydrogen Ion + Adenosine monophosphate + Pyrophosphate + Biotinylated [BCCP monomer]